Malonyl-CoA biosynthesis in Gluconacetobacter diazotrophicus (strain ATCC 49037 / DSM 5601 / CCUG 37298 / CIP 103539 / LMG 7603 / PAl5)

Class: Lipid metabolism

Sub-pathway: malonyl-CoA from acetyl-CoA
Step 1 of 1: Acetyl-coenzyme A carboxylase carboxyl transferase subunit alpha, gene accA (GDI2181), UniProt A9HL57, EC 2.1.3.15
  N(6)-carboxybiotinyl-L-lysyl-[protein] + acetyl-CoA = N(6)-biotinyl-L-lysyl-[protein] + malonyl-CoA [RHEA:54728]
  Location: Cytoplasm
  Evidence for the pathway: by sequence model
Step 1 of 1: Acetyl-coenzyme A carboxylase carboxyl transferase subunit beta, gene accD (GDI1253), UniProt A9HE81, EC 2.1.3.15
  N(6)-carboxybiotinyl-L-lysyl-[protein] + acetyl-CoA = N(6)-biotinyl-L-lysyl-[protein] + malonyl-CoA [RHEA:54728]
  Cofactors: Zn(2+)
  Location: Cytoplasm
  Function: Component of the acetyl coenzyme A carboxylase (ACC) complex. Biotin carboxylase (BC) catalyzes the carboxylation of biotin on its carrier protein (BCCP) and then the CO(2) group is transferred by the transcarboxylase to acetyl-CoA to form malonyl-CoA.
  Evidence for the pathway: by sequence model
